Left side:
- arsenite [arsenite(1−)]: CHEBI:29242; formula AsH2O3, charge -1; SMILES [O-][As](O)O
- H(+) [hydron]: CHEBI:15378; formula H, charge 1; SMILES [H+]
- 3 x glutathione [glutathionate(1−)]: CHEBI:57925; formula C10H16N3O6S, charge -1; SMILES [NH3+][C@@H](CCC(=O)N[C@@H](CS)C(=O)NCC(=O)[O-])C(=O)[O-]
Right side:
- arsenic triglutathione [arsenic triglutathione(3−)]: CHEBI:183640; formula C30H45AsN9O18S3, charge -3; SMILES [NH3+][C@@H](CCC(=O)N[C@@H](CS[As](SC[C@H](NC(=O)CC[C@H]([NH3+])C(=O)[O-])C(=O)NCC(=O)[O-])SC[C@H](NC(=O)CC[C@H]([NH3+])C(=O)[O-])C(=O)NCC(=O)[O-])C(=O)NCC(=O)[O-])C(=O)[O-]
- 3 x H2O [water]: CHEBI:15377; formula H2O, charge 0; SMILES O
Reaction SMILES (left to right): [O-][As](O)O.[NH3+][C@@H](CCC(=O)N[C@@H](CS)C(=O)NCC(=O)[O-])C(=O)[O-].[NH3+][C@@H](CCC(=O)N[C@@H](CS)C(=O)NCC(=O)[O-])C(=O)[O-].[NH3+][C@@H](CCC(=O)N[C@@H](CS)C(=O)NCC(=O)[O-])C(=O)[O-].[H+]>>[NH3+][C@@H](CCC(=O)N[C@@H](CS[As](SC[C@H](NC(=O)CC[C@H]([NH3+])C(=O)[O-])C(=O)NCC(=O)[O-])SC[C@H](NC(=O)CC[C@H]([NH3+])C(=O)[O-])C(=O)NCC(=O)[O-])C(=O)NCC(=O)[O-])C(=O)[O-].[H]O[H].[H]O[H].[H]O[H]
Status: approved, chemically balanced.

Literature: PMID:7841340, PMID:15526190

These participants make up RHEA:69428: arsenite + 3 glutathione + H(+) = arsenic triglutathione + 3 H2O
Cross-references: MetaCyc RXN-21019
Comment: This reaction can occur spontaneously.
